L-lysine biosynthesis via DAP pathway in Agathobacter rectalis (strain ATCC 33656 / DSM 3377 / JCM 17463 / KCTC 5835 / VPI 0990) (Eubacterium rectale)

Class: Amino-acid biosynthesis

Sub-pathway: LL-2,6-diaminopimelate from (S)-tetrahydrodipicolinate (aminotransferase route)
Step 1 of 1: LL-diaminopimelate aminotransferase, gene dapL (EUBREC_2541), UniProt C4ZG66, EC 2.6.1.83
  (2S,6S)-2,6-diaminopimelate + 2-oxoglutarate = (S)-2,3,4,5-tetrahydrodipicolinate + L-glutamate + H2O + H(+) [RHEA:23988]
  Cofactors: pyridoxal 5'-phosphate
  Evidence for the pathway: by sequence model

Sub-pathway: DL-2,6-diaminopimelate from LL-2,6-diaminopimelate
Step 1 of 1: Diaminopimelate epimerase, gene dapF (EUBREC_1477), UniProt C4Z900, EC 5.1.1.7
  (2S,6S)-2,6-diaminopimelate = meso-2,6-diaminopimelate [RHEA:15393]
  Location: Cytoplasm
  Evidence for the pathway: by sequence model
